CS: pathway-derived functional interactions
Reactome functional interaction network. Organism: Homo sapiens.

CS is acted on by [catalysis] CSKMT.
CS is functionally linked, without direction, to [same complex, shared input] CLPP, CLPX, LONP1.